Pathway figure: Auranofin induces apoptosis by ROS-mediated ER stress and mitochondrial dysfunction and displayed synergistic lethality with piperlongumine in gastric cancer
Paper: Auranofin induces apoptosis by ROS-mediated ER stress and mitochondrial dysfunction and displayed synergistic lethality with piperlongumine in gastric cancer. Peng Zou, et al. Oncotarget. 2015 Nov 3;6(34):36505-36521. PMC4742192, F10
Possible Homo sapiens genes, matched automatically to the figure's text: EIF2A, BAX, ATF4, CASP9, CASP3

Caption: ROS overproduction causes ER stress and mitochondria dysfunction, which in turn triggers the apoptotic signals.
